# Amino acid---bile acid amidate
KEGG compound C23163

Properties:
  Formula: C26H42NO6R

Comment:
  Generic compound in reaction hierarchy

Cross-references:
  PubChem: 528799013
